Organism: Homo sapiens
Source: UniProt keyword, keyword

Members (8):
ABCB9, SLC15A1, SLC15A2, SLC15A3, SLC15A4, SLC15A5, TAP1, TAP2

Category: Peptide transport